Candidate Homo sapiens genes, from OCR of the figure and alias matching: BCL2, ULK1, ATG13, ULK2, ATG14, AMBRA1, ATG5, ATG7, ATG10, ATG12, ATG3, FUSE
Candidate Mus musculus genes, from OCR of the figure and alias matching: Bcl2, Ulk1, Atg13, Ulk2, Atg14, Ambra1, Atg5, Atg7, Atg10, Atg12, Atg3

Caption: Mechanism of pyroptosis. (1) In the classical pathway, PAMPs/DAMPs activate assembly of the NLRP3 complex and sequentially cleave and activate caspase 1 to cause the maturation and release of IL-1β and IL-18 or to activate gasdermin to form a pore structure that leads to pyroptosis. (2) In the nonclassical pathway, activation of caspase 4, 5 and 11 cleaves GSDMD and causes pyroptosis. The two pathways engage in crosstalk with each other via panxinin-1 and GSDMD
Paper: Targeting programmed cell death in metabolic dysfunction-associated fatty liver disease (MAFLD): a promising new therapy. Jianan Zhao, et al. Cell Mol Biol Lett. 2021;26:17. PMC8103580, F4
Pathway figure: Targeting programmed cell death in metabolic dysfunction-associated fatty liver disease (MAFLD): a promising new therapy
